TRIM37 (tripartite motif containing 37)
Signalling relations curated in SPIKE. Organism: Homo sapiens.

- Interacts with: PRC1 (IP) [PMID 16189514, 16713569]; ELOA2 (IP) [PMID 16189514, 16713569]; NUDT18 (Y2H) [PMID 16189514, 17145710]; MCM10 (IP) [PMID 16189514, 16713569]; FAM107A (Y2H) [PMID 16189514, 17145710]; PNKP (IP) [PMID 16189514, 16713569]; TRAF2 (IP) [PMID 16713569]; RIBC2 (IP) [PMID 16189514, 16713569]; RHPN1 (IP) [PMID 16189514, 16713569]; BYSL (IP) [PMID 16189514, 16713569]; APEX2 (IP) [PMID 16189514, 16713569]; ZNF655 (IP) [PMID 16189514, 16713569]; PBK (IP) [PMID 16189514, 16713569]; TRAF6 (IP) [PMID 16713569]; MCRS1 (IP) [PMID 16189514, 16713569]; TRAF5 (IP) [PMID 16713569]; MAGEB18 (Y2H) [PMID 16189514, 17145710]; KIAA0408 (IP) [PMID 16189514, 16713569]; TRAF1 (IP) [PMID 16713569]; APTX (IP) [PMID 16713569]; EWSR1 (IP) [PMID 16189514, 16713569]; TRAF3 (IP) [PMID 16713569]; ZNF417 (IP) [PMID 16189514, 16713569]; FAM124B (Y2H) [PMID 16189514, 17145710]; TRAF4 (IP) [PMID 16713569]
- Interacts with: DLGAP5 (IP) [PMID 16189514, 16713569]; FXR2 (IP) [PMID 16189514, 16713569]; COPB1 (IP) [PMID 16189514, 16713569]